Organism: Homo sapiens

Complexes listed under this subunit:
- CTF8-DCC1 subcomplex: CHTF8, [this subunit] [CORUM, Compleat, hu.MAP, hu.MAP2; PMID 12930902]

Subunit: DSCC1